Recycling of phospholipids

Organism: Cryptosporidium parvum Iowa II
Source: Library of Apicomplexan Metabolic Pathways (LAMP)

Sources and fates of metabolites:
- substrate Phosphatidylcholine, from Phosphatidylcholine metabolism, Host
- product Choline phosphate, used in Phosphatidylcholine metabolism
- substrate Phosphatidylethanolamine, from Phosphatidylethanolamine and phosphatidylserine metabolism, Host
- product O-Phosphoethanolamine, used in Phosphatidylethanolamine and phosphatidylserine metabolism

Enzymes:
- Glycerol-3-phosphate O-acyltransferase; EC Number: 2.3.1.15; Gene id: cgd6_1270
- Diacylglycerol O-acyltransferase; EC Number: 2.3.1.20; Gene id: cgd2_1090
- Diacylglycerol O-acyltransferase; EC Number: 2.3.1.20; Gene id: cgd6_260
- 1-acylGlycerol-3-phosphate O-acyltransferase; EC Number: 2.3.1.51; Gene id: cgd8_1400
- Diacylglycerol kinase; EC Number: 2.7.1.107; Gene id: cgd3_2630
- Diacylglycerol kinase; EC Number: 2.7.1.107; Gene id: cgd4_4340
- Phospholipase A1; EC Number: 3.1.1.32; Gene id: cgd2_1280
- Phospholipase A2; EC Number: 3.1.1.4; Gene id: cgd7_2630
- Phospholipase A2; EC Number: 3.1.1.4; 3.1.1.3; Gene id: cgd2_4050
- Lysophospholipase; EC Number: 3.1.1.5; Gene id: cgd6_4080
- Phosphatidate phosphatase; EC Number: 3.1.3.4; Gene id: cgd3_3210
- Phospholipase C; EC Number: 3.1.4.3; Gene id: cgd4_2560
- Glycerophosphodiester phosphodiesterase; EC Number: 3.1.4.46; Gene id: cgd5_490
- Acyl-CoA synthetase; EC Number: 6.2.1.3; Gene id: cgd3_640
- Acyl-CoA synthetase; EC Number: 6.2.1.3; Gene id: cgd4_3400
- Acyl-CoA synthetase; EC Number: 6.2.1.3; Gene id: cgd5_3200
